Blue Diaper Syndrome
Source: PathBank, through Pathway Commons. Organism: Homo sapiens.
These relations were computed from reaction records, so a cited paper may support only one of the underlying steps.

Network:
Each of ATP1A1, ATP1A2, ATP1A3, ATP1A4, ATP1B1, ATP1B2, ATP1B3 catalyses a step that precedes the step catalysed by SCN5A, SCNN1A, SCNN1B, SCNN1D, SCNN1G [PMID 1309946, 1325650, 2430951, 2477373, 2559024, 2838329 and 51 more]; SLC12A1 [PMID 2430951, 2477373, 2559024, 2838329, 7629105, 8640224 and 17 more]; SLC12A3 [PMID 2430951, 2477373, 2559024, 2838329, 8528245, 8670281 and 16 more]; SLC12A6 [PMID 2430951, 2477373, 2559024, 2838329, 8663127, 8798450 and 20 more]; SLC1A1 [PMID 2430951, 2477373, 2559024, 2838329, 7521911, 7791878 and 22 more]; SLC38A4 [PMID 1348489, 1376926, 7534987, 8833915, 8954799, 9159180 and 12 more]; SLC3A2 [PMID 1348489, 1376926, 2430951, 2477373, 2559024, 2838329 and 31 more]; SLC6A20 [PMID 2430951, 2477373, 2559024, 2838329, 8798450, 8833915 and 16 more]; SLC7A6 [PMID 2430951, 2477373, 2559024, 2838329, 8798450, 8833915 and 16 more]; SLC7A7 [PMID 2430951, 2477373, 2559024, 2838329, 8798450, 8833915 and 19 more]; SNTA1, SNTB1, SNTB2.
CLCNKA catalyses a step that precedes the step catalysed by SLC12A1 [PMID 1315307, 1321750, 1379744, 1664410, 1849271, 2155780 and 51 more]; SLC12A3 [PMID 1315307, 1321750, 1379744, 1664410, 1849271, 2155780 and 51 more]; SLC6A20.
CLIC2 catalyses a step that precedes the step catalysed by SLC12A1, SLC12A3, SLC6A20.
FXYD2 catalyses a step that precedes the step catalysed by SCN5A, SCNN1A, SCNN1B, SCNN1D, SCNN1G [PMID 1309946, 1325650, 2430951, 2477373, 2559024, 2838329 and 51 more]; SLC12A1 [PMID 2430951, 2477373, 2559024, 2838329, 7629105, 8640224 and 11 more]; SLC12A3 [PMID 2430951, 2477373, 2559024, 2838329, 8528245, 8798450 and 11 more]; SLC12A6 [PMID 2430951, 2477373, 2559024, 2838329, 8663127, 8798450 and 13 more]; SLC1A1 [PMID 2430951, 2477373, 2559024, 2838329, 7521911, 7791878 and 18 more]; SLC38A4, SNTA1, SNTB1, SNTB2; SLC3A2, SLC7A7 [PMID 2430951, 2477373, 2559024, 2838329, 8798450, 8918259 and 13 more]; SLC6A20 [PMID 2430951, 2477373, 2559024, 2838329, 8798450, 8918259 and 9 more]; SLC7A6 [PMID 2430951, 2477373, 2559024, 2838329, 8798450, 8918259 and 9 more].
HCN4 catalyses a step that precedes the step catalysed by SCN5A, SCNN1A, SCNN1B, SCNN1D, SCNN1G, SLC12A3, SLC12A6, SLC1A1, SLC38A4, SLC3A2, SLC6A20, SLC7A6, SLC7A7, SNTA1, SNTB1, SNTB2; SLC12A1 [PMID 7629105, 8640224, 9023774, 9230439, 9355073, 9452476 and 55 more].
Each of SCN5A, SCNN1A, SCNN1B, SCNN1D, SCNN1G catalyses a step that precedes the step catalysed by ATP1A1, ATP1A2, ATP1A3, ATP1A4, ATP1B1, ATP1B2, ATP1B3, FXYD2 [PMID 1309946, 1325650, 2430951, 2477373, 2559024, 2838329 and 51 more]; HCN4.
SLC12A1 catalyses a step that precedes the step catalysed by ATP1A1, ATP1A2, ATP1A3, ATP1A4, ATP1B1, ATP1B2, ATP1B3 [PMID 2430951, 2477373, 2559024, 2838329, 7629105, 8640224 and 15 more]; CLCNKA [PMID 1315307, 1321750, 1379744, 1664410, 1849271, 2155780 and 49 more]; CLIC2; FXYD2 [PMID 2430951, 2477373, 2559024, 2838329, 7629105, 8640224 and 9 more]; HCN4 [PMID 7629105, 8640224, 9023774, 9230439, 9452476, 9831708 and 53 more]; SLC12A6 [PMID 7629105, 8640224, 8663127, 10187864, 10347194, 10600773 and 7 more].
SLC12A3 catalyses a step that precedes the step catalysed by ATP1A1, ATP1A2, ATP1A3, ATP1A4, ATP1B1, ATP1B2, ATP1B3 [PMID 2430951, 2477373, 2559024, 2838329, 8528245, 8670281 and 14 more]; CLCNKA [PMID 1315307, 1321750, 1379744, 1664410, 1849271, 2155780 and 49 more]; CLIC2, HCN4; FXYD2 [PMID 2430951, 2477373, 2559024, 2838329, 8528245, 8798450 and 9 more]; SLC12A6 [PMID 8528245, 8663127, 8670281, 8812482, 10187864, 10347194 and 7 more].
SLC12A6 catalyses a step that precedes the step catalysed by ATP1A1, ATP1A2, ATP1A3, ATP1A4, ATP1B1, ATP1B2, ATP1B3 [PMID 2430951, 2477373, 2559024, 2838329, 8663127, 8798450 and 19 more]; FXYD2 [PMID 2430951, 2477373, 2559024, 2838329, 8663127, 8798450 and 12 more]; HCN4; SLC12A1 [PMID 7629105, 8640224, 8663127, 9355073, 9585600, 10187864 and 8 more]; SLC12A3 [PMID 8528245, 8663127, 8670281, 8812482, 10187864, 10347194 and 8 more]; SLC6A20 [PMID 8663127, 10187864, 10347194, 10600773, 12657561, 12739168 and 6 more].
SLC1A1 catalyses a step that precedes the step catalysed by ATP1A1, ATP1A2, ATP1A3, ATP1A4, ATP1B1, ATP1B2, ATP1B3 [PMID 2430951, 2477373, 2559024, 2838329, 7521911, 7791878 and 19 more]; FXYD2 [PMID 2430951, 2477373, 2559024, 2838329, 7521911, 7791878 and 15 more]; HCN4.
SLC38A4 catalyses a step that precedes the step catalysed by ATP1A1, ATP1A2, ATP1A3, ATP1A4, ATP1B1, ATP1B2, ATP1B3 [PMID 1348489, 1376926, 7534987, 8833915, 8954799, 9159180 and 12 more]; FXYD2, HCN4.
SLC3A2 catalyses a step that precedes the step catalysed by ATP1A1, ATP1A2, ATP1A3, ATP1A4, ATP1B1, ATP1B2, ATP1B3 [PMID 1348489, 1376926, 2430951, 2477373, 2559024, 2838329 and 27 more]; FXYD2 [PMID 2430951, 2477373, 2559024, 2838329, 8798450, 8918259 and 9 more]; HCN4.
SLC6A20 catalyses a step that precedes the step catalysed by ATP1A1, ATP1A2, ATP1A3, ATP1A4, ATP1B1, ATP1B2, ATP1B3 [PMID 2430951, 2477373, 2559024, 2838329, 8798450, 8833915 and 15 more]; CLCNKA, CLIC2, HCN4; FXYD2 [PMID 2430951, 2477373, 2559024, 2838329, 8798450, 8918259 and 8 more]; SLC12A6 [PMID 8663127, 10187864, 10347194, 10600773, 12657561, 12739168 and 6 more].
SLC7A6 catalyses a step that precedes the step catalysed by ATP1A1, ATP1A2, ATP1A3, ATP1A4, ATP1B1, ATP1B2, ATP1B3 [PMID 2430951, 2477373, 2559024, 2838329, 8798450, 8833915 and 16 more]; FXYD2 [PMID 2430951, 2477373, 2559024, 2838329, 8798450, 8918259 and 9 more]; HCN4.
SLC7A7 catalyses a step that precedes the step catalysed by ATP1A1, ATP1A2, ATP1A3, ATP1A4, ATP1B1, ATP1B2, ATP1B3 [PMID 2430951, 2477373, 2559024, 2838329, 8798450, 8833915 and 15 more]; FXYD2 [PMID 2430951, 2477373, 2559024, 2838329, 8798450, 8918259 and 9 more]; HCN4.
Each of SNTA1, SNTB1, SNTB2 catalyses a step that precedes the step catalysed by ATP1A1, ATP1A2, ATP1A3, ATP1A4, ATP1B1, ATP1B2, ATP1B3, FXYD2, HCN4.
Each of ATP1A1, ATP1A2, ATP1A3, ATP1A4, ATP1B1, ATP1B2, ATP1B3 controls transport of the chemical sodium(1+) [PMID 2430951, 2477373, 2559024, 2838329, 8798450, 8918259 and 7 more]; potassium(1+) [PMID 2430951, 2477373, 2559024, 2838329, 8798450, 8833915 and 10 more].
CLCNKA controls transport of the chemical chloride [PMID 1315307, 1321750, 1379744, 1664410, 1849271, 2155780 and 47 more].
CLIC2 controls transport of the chemical chloride.
FXYD2 controls transport of the chemical potassium(1+), sodium(1+) [PMID 2430951, 2477373, 2559024, 2838329, 8798450, 8918259 and 7 more].
HCN4 controls transport of the chemical sodium(1+); potassium(1+) [PMID 9023774, 9230439, 9452476, 9831708, 10025409, 10219239 and 51 more].
Each of SCN5A, SCNN1A, SCNN1B, SCNN1D, SCNN1G controls transport of the chemical sodium(1+) [PMID 1309946, 1325650, 7720699, 8626462, 8987816, 9037075 and 38 more].
SLC12A1 controls transport of the chemical chloride, potassium(1+) [PMID 7629105, 8640224, 10617769, 12657561, 12739168]; sodium(1+) [PMID 7629105, 8640224].
SLC12A3 controls transport of the chemical chloride [PMID 8528245, 8670281, 8812482, 12739168]; sodium(1+) [PMID 8528245, 8812482].
SLC12A6 controls transport of the chemical chloride, potassium(1+) [PMID 8663127, 10187864, 10347194, 10600773, 12106695, 12368912 and 3 more].
SLC14A2 controls transport of the chemical urea [PMID 2490366, 7989337, 8063771, 8559252, 8647271, 8806637 and 14 more].
SLC1A1 controls transport of the chemical L-alpha-amino acid; sodium(1+) [PMID 7521911, 7791878, 7859077, 7914198, 9108121, 11242046 and 2 more].
SLC22A2 controls transport of the chemical organic cation.
SLC22A6 controls transport of the chemical organic anion.
SLC38A4 controls transport of the chemical L-alpha-amino acid, sodium(1+).
Each of SLC3A1, SLC7A9 controls transport of the chemical L-cysteine.
SLC3A2 controls transport of the chemical L-alpha-amino acid, amino acid; sodium(1+) [PMID 9878049, 10903140].
SLC4A1 controls transport of the chemical hydrogencarbonate [PMID 2594752, 3015590, 7506871, 7530501, 7683425, 7923606 and 11 more].
SLC6A20 controls transport of the chemical chloride [PMID 15632147, 18195088, 18400692, 19184091, 19657969]; proline; sodium(1+) [PMID 15632147].
Each of SLC7A5, SLC7A8 controls transport of the chemical amino acid.
Each of SLC7A6, SLC7A7 controls transport of the chemical L-alpha-amino acid; sodium(1+) [PMID 9878049, 10903140].
Each of SNTA1, SNTB1, SNTB2 controls transport of the chemical sodium(1+).
Found in complexes with one another: ATP1A1, ATP1A2, ATP1A3, ATP1A4, ATP1B1, ATP1B2, ATP1B3, FXYD2 [PMID 14681455, 18075585, 19542013, 21228272, 25772291, 35803952 and 1 more].
Found in complexes with one another: SLC3A2, SLC7A5 [PMID 9751058, 14681455, 30867591, 33758168].
Found in complexes with one another: SLC3A2, SLC7A6 [PMID 10903140, 11311135, 14681455, 23940088, 36830670].
Found in complexes with one another: SLC3A2, SLC7A7 [PMID 9878049, 11311135, 14681455, 23940088, 36830670].
Found in complexes with one another: SLC3A2, SLC7A8 [PMID 11507094, 14681455, 33758168, 36310334].
Found in complexes with one another: SCNN1A, SCNN1B, SCNN1D, SCNN1G [PMID 7499195, 12136275, 14681455, 15821171, 16423824, 21775436 and 1 more].
Found in complexes with one another: SLC3A1, SLC7A9 [PMID 14681455, 32494597, 32817565].

Genes (36): ATP1A1, ATP1A2, ATP1A3, ATP1A4, ATP1B1, ATP1B2, ATP1B3, CLCNKA, CLIC2, FXYD2, HCN4, SCN5A, SCNN1A, SCNN1B, SCNN1D, SCNN1G, SLC12A1, SLC12A3, SLC12A6, SLC14A2, SLC1A1, SLC22A2, SLC22A6, SLC38A4, SLC3A1, SLC3A2, SLC4A1, SLC6A20, SLC7A5, SLC7A6, SLC7A7, SLC7A8, SLC7A9, SNTA1, SNTB1, SNTB2
Small molecules (11): L-alpha-amino acid; L-cysteine; amino acid; chloride; hydrogencarbonate; organic anion; organic cation; potassium(1+); proline; sodium(1+); urea